SETDB1-containing HMTase complex

Organism: Homo sapiens

Subunits:
Activating transcription factor 7-interacting protein 1 (ATF7IP, UniProt Q6VMQ6). Recruiter that couples transcriptional factors to general transcription apparatus and thereby modulates transcription regulation and chromatin formation. Can both act as an activator or a repressor depending on the context. Mediates MBD1-dependent transcriptional repression, probably by recruiting complexes containing SETDB1. Required to stimulate histone methyltransferase activity of SETDB1 and facilitate the conversion of dimethylated to trimethylated H3 'Lys-9' (H3K9me3). The complex formed with MBD1 and SETDB1 represses transcription and couples DNA methylation and histone H3 'Lys-9' trimethylation (H3K9me3). Facilitates telomerase TERT and TERC gene expression by SP1 in cancer cells.
Histone-lysine N-methyltransferase SETDB1 (SETDB1, UniProt Q15047), EC 2.1.1.43. Histone methyltransferase that specifically trimethylates 'Lys-9' of histone H3. H3 'Lys-9' trimethylation represents a specific tag for epigenetic transcriptional repression by recruiting HP1 (CBX1, CBX3 and/or CBX5) proteins to methylated histones. Mainly functions in euchromatin regions, thereby playing a central role in the silencing of euchromatic genes. H3 'Lys-9' trimethylation is coordinated with DNA methylation. Probably forms a complex with MBD1 and ATF7IP that represses transcription and couples DNA methylation and histone 'Lys-9' trimethylation. Its activity is dependent on MBD1 and is heritably maintained through DNA replication by being recruited by CAF-1. SETDB1 is targeted to histone H3 by TRIM28/TIF1B, a factor recruited by KRAB zinc-finger proteins.